SynGO synapse annotation of Porcn
Organism: Mus musculus
Type: Gene Ontology causal activity model
Rationale: PORCN controls assembly and stability of hippocampal AMPARs at the level of the ER. shRNA-knockdown of PORCN in hippocampal neurons significantly reduced AMPAR-mediated currents (>50%, Figure 3A-B) and surface and total AMPAR levels (Figure 5A-C). Function of PORCN is independent of catalytic activity (Figure S3B). AMPAR complex components are reduced in extrasynaptic and synaptic fractions purified from PORCN KO forebrain tissue (Figure 6B-D). "PORCN knockout reduces basal synaptic transmission but not long-term potentiation" Figure 7 KO PORCN reduces Endo-H-sensitive and resistant pools of AMPARs in hippocampal neurons (TARPs and CNIH only effect EndoH-resistant, Supplemental Figure 5). 18/01/2018 Pim - In figures 7 it is shown that the amount of AMPARs in the PSD is reduced. The term 'regulation of neurotransmitter receptor localization to postsynaptic specialization membrane (GO:0098696)' was not awarded because in figure 6 it is shown that "PORCN knockout reduces synaptic and extrasynaptic AMPAR complexes". The effect on AMPAR levels in the PSD is downstream of the number of AMPARs in the membrane.. Experimental description: Hippocampal cultures for shRNA: Primary cultures of rat hippocampal neurons... E18 Sprague Dawley rat embryos... PORCN KO mice: from text in paper "To investigate further the role of PORCN in brain, we crossed Emx1(Cre) with conditional PORCN knockout mice (Liu et al.,2012) to generate forebrain-specific inducible PORCN knockout mice (PORCN KO), which are viable and without obvious behavioral phenotype though complete PORCN knockout mice die during embryonic development (Barrott et al., 2011). Using hippocampi from these mice..." Hippocampal cultures for electrophysiology: Spontaneous AMPAR-mediated miniature excitatory post-synaptic currents (mEPSC) from hippocampal neurons (days in vitro [DIV] 20-26)... Slice preparation: Transverse hippocampal slices were prepared from mice aged 17 - 30 days...Schaeffer collaterals were stimulated at 0.1 Hz
Gene products: Porcn

Annotated activities:
1. activity of Porcn [PMID 26776514]
   part of: regulation of postsynaptic membrane neurotransmitter receptor levels (occurs in glutamatergic synapse (part of hippocampal formation)) [PMID 26776514]